Data on one enzyme class from the literature (BRENDA)
Natural substrates and products in Staphylococcus aureus: S-adenosyl-L-methionine + D-histidine -> N-[(3S)-3-amino-3-carboxypropyl]-D-histidine + S-methyl-5'-thioadenosine [McFarlane 2017]
Substrates and products in Staphylococcus aureus: S-adenosyl-L-methionine + D-histidine -> N-[(3S)-3-amino-3-carboxypropyl]-D-histidine + S-methyl-5'-thioadenosine [Ghssein 2016]; SaNAS is specific for D-histidine. Coupled assay with enzyme staphylopine synthase from Staphylococcus aureus (SaODH, EC 1.5.1.52). Substrate specificities, overview [McFarlane 2017]
Cofactors in Staphylococcus aureus: NADPH [McFarlane 2017]
KM in Staphylococcus aureus: Michaelis-Menten steady-state kinetics, stopped flow spectrometry [McFarlane 2017]; 0.013 mM for D-histidine (pH 8.0, 22°C, recombinant His-tagged enzyme) [McFarlane 2017]
kcat in Staphylococcus aureus: 0.298 s-1 for D-histidine (pH 8.0, 22°C, recombinant His-tagged enzyme) [McFarlane 2017]
kcat/KM in Staphylococcus aureus: 22.92 mM-1 s-1 for D-histidine (pH 8.0, 22°C, recombinant His-tagged enzyme) [McFarlane 2017]
Specific activity in Staphylococcus aureus: 3.2 µmol/min/mg (purified recombinant His-tagged enzyme, with pyruvate and D-histidine, NADPH oxidation, pH 8,0, 22°C) [McFarlane 2017]
Function in Staphylococcus aureus: physiological function (the enzyme participates in the biosynthesis of the metallophore staphylopine. Staphylopine biosynthesis is impaired in the CntL mutant. The import of iron, zinc, nickel, and cobalt are all decreased in CntL mutants. CntL mutant strains are resistant to a concentration of cobalt that is toxic to the wild-type strain) [Ghssein 2016]; metabolism (the NADPH is oxidized to NADP+ by the Staphylococcus aureus SaODH (EC 1.5.1.52) in the presence of nicotianamine synthase (PaNAS), S-adenosyl-L-methionine (SAM,) and the correct amino acid and 2-oxo acid substrates. The combination of D-histidine and pyruvate results in significant oxidation of NADPH by SaODH) [McFarlane 2017]; physiological function (opine dehydrogenases (ODHs) typically form a secondary amine by condensation of an amino acid with an alpha-keto acid. Staphylococcus aureus encodes the enzymes nicotianamine synthase (NAS) and opine dehydrogenase (ODH), biosynthesizing the nicotianamine-like opine metallophore staphylopaline. In Staphylococcus aureus, ODH uses the primary amine of the D-histidine-aminobutyrate product of NAS as a nucleophile in a condensation with pyruvate followed by hydride transfer from NADPH. SaNAS is specific for D-histidine) [McFarlane 2017]
pH optimum in Staphylococcus aureus: 8 (assay at) [McFarlane 2017]
Temperature optimum in Staphylococcus aureus: 22 °C (assay at) [McFarlane 2017]
Cloning in Staphylococcus aureus: gene cntL, recombinant expression of His-tagged enzyme in Escherichia coli strain BL21(DE3) [McFarlane 2017]
Purification in Staphylococcus aureus: recombinant His-tagged enzyme SaNAS from Escherichia coli strain BL21(DE3) by nickel affinity chromatography, gel filtration, and ultrafiltration, to over 95% purity [McFarlane 2017]
Natural substrates and products in Staphylococcus aureus ATCC 700699: S-adenosyl-L-methionine + D-histidine -> N-[(3S)-3-amino-3-carboxypropyl]-D-histidine + S-methyl-5'-thioadenosine [McFarlane 2017]
Substrates and products in Staphylococcus aureus ATCC 700699: S-adenosyl-L-methionine + D-histidine -> N-[(3S)-3-amino-3-carboxypropyl]-D-histidine + S-methyl-5'-thioadenosine [Ghssein 2016]; SaNAS is specific for D-histidine. Coupled assay with enzyme staphylopine synthase from Staphylococcus aureus (SaODH, EC 1.5.1.52). Substrate specificities, overview [McFarlane 2017]
Natural substrates and products in Staphylococcus aureus Mu50: S-adenosyl-L-methionine + D-histidine -> N-[(3S)-3-amino-3-carboxypropyl]-D-histidine + S-methyl-5'-thioadenosine [McFarlane 2017]
Substrates and products in Staphylococcus aureus Mu50: SaNAS is specific for D-histidine. Coupled assay with enzyme staphylopine synthase from Staphylococcus aureus (SaODH, EC 1.5.1.52). Substrate specificities, overview [McFarlane 2017]

Enzyme: EC 2.5.1.152: D-histidine 2-aminobutanoyltransferase.
MetaCyc pathways: staphylopine biosynthesis
Protein in Staphylococcus aureus: cntL (A0A0H3JXA8) [Ghssein 2016, McFarlane 2017]
Names used in Staphylococcus aureus: cntL [Ghssein 2016, McFarlane 2017]; D-histidine 2-aminobutanoyltransferase (UniProt) [McFarlane 2017]; NAS [McFarlane 2017]; nicotianamine synthase-like enzyme (UniProt) [McFarlane 2017]; SaNAS [McFarlane 2017]; sav2468 [McFarlane 2017]
Protein in Staphylococcus aureus ATCC 700699: cntL (A0A0H3JXA8) [Ghssein 2016, McFarlane 2017]
Protein in Staphylococcus aureus Mu50: cntL (A0A0H3JXA8) [McFarlane 2017]

References:
[Ghssein 2016] Ghssein, G.; Brutesco, C.; Ouerdane, L.; Fojcik, C.; Izaute, A.; Wang, S.; Hajjar, C.; Lobinski, R.; Lemaire, D.; Richaud, P.; Voulhoux, R.; Espaillat, A.; Cava, F.; Pignol, D.; Borezee-Durant, E.; Arnoux, P. Biosynthesis of a broad-spectrum nicotianamine-like metallophore in Staphylococcus aureus (2016), Science, 352, 1105-1109 .
[McFarlane 2017] McFarlane, J.S.; Lamb, A.L. Biosynthesis of an opine metallophore by Pseudomonas aeruginosa (2017), Biochemistry, 56, 5967-5971 .